CTDNEP1 (CTD nuclear envelope phosphatase 1)
Signalling relations curated in SPIKE. Organism: Homo sapiens.

Interacts with: RBM10 (IP) [PMID 16713569]